Data on one enzyme class from the literature (BRENDA) (part 3 of 4)
Reaction: UDP-N-acetyl-D-glucosamine + 3-(alpha-D-mannosyl)-beta-D-mannosyl-R = UDP + 3-(2-[N-acetyl-beta-D-glucosaminyl]-alpha-D-mannosyl)-beta-D-mannosyl-R

Strasser, R.; Altmann, F.; Glossl, J.; Steinkellner, H. Unaltered complex N-glycan profiles in Nicotiana benthamiana despite drastic reduction of beta1,2-N-acetylglucosaminyltransferase I activity (2004), Glycoconj. J., 21, 275-282.
Organisms: Nicotiana benthamiana
Natural substrates and products: transformant plants that exhibit specific reduction of GnTI activity below detection limit, do not exhibit significantly altered complex N-glycan structures. Even the undetectable residual GnTI activity is sufficient for the synthesis of complex N-glycans comparable to wild-type plants

Nozaki, H.; Miyamoto, A.; Hayashi, K.G.; Matsui, M.; Yoshida, T.; Nakamura, T.; Arai, I.; Urashima, T. N-Acetylglucosaminyltransferase I activity in bovine ovarian follicular fluids from dominant and atretic follicles (2004), J. Appl. Glycosci., 51, 315-320.
Organisms: Bos taurus
Natural substrates and products: the enzyme catalyzes the first step in the conversion of oligomannose to complex or hybrid N-glycans of glycoproteins
Substrates and products: no activity with alpha1,6-mannobiose; UDP-N-acetyl-D-glucosamine + Manalpha(1-3)Man -> UDP + ? (about 15% of the activity with Manalpha(1-3)Manalpha(1-6)Man); UDP-N-acetyl-D-glucosamine + Manalpha(1-3)Manalpha(1-6)Man -> UDP + ? (about 30% of the activity with alpha1,3alpha1,6 mannopentaose)
Metals and ions: Co2+ (Co2+, Mn2+ or Mg2+ required, Co2+ is most effective); Mg2+ (Co2+, Mn2+ or Mg2+ required); Mn2+ (Co2+, Mn2+ or Mg2+ required, optimal concentration is 50 mM)
Source tissue: ovarian follicle (no significant difference between the GnT I activities from dominant follicles collected before and after surge of luteinizing hormone)
pH optimum: 5.8

Nozaki, H.; Wijayagunawardane, M.P.; Kodituwakku, S.P.; Yoshida, T.; Nakamura, T.; Arai, I.; Urashima, T.; Miyamoto, A. N-acetylglucosaminyltransferase I activity of bovine oviduct epithelial cells: stimulation by luteinizing hormone, vascular endothelial growth factor and tumor necrosis factor alpha (2005), J. Reprod. Dev., 51, 229-234.
Organisms: Bos taurus
Substrates and products: the GnT I activity in the bovine oviduct may contribute to the induction of glycosylation and thereby contributing to the provision of the optimal microenvironment for fertilization and early development of embryos. Endocrine as well as local factors such as luteinizing hormone, vascular endothelial growth factor and tumor necrosis factor alpha increase the activity
Source tissue: epithelial cell (of oviduct); oviduct; oviduct epithelium (BOEC cell)

Schachter, H.; Reck, F.; Paulsen, H. Use of synthetic oligosaccharide substrate analogs to map the active sites of N-acetylglucosaminyltransferases I and II (2003), Methods Enzymol., 363, 459-475.
Organisms: Rattus norvegicus
Substrates and products: UDP + [Manalpha6(Manalpha3)Manalpha6][Manalpha3]Man-beta4-N-acetyl-D-glucosamine-beta4-N-acetyl-D-glucosamine-Asn -> ?; UDP-N-acetyl-D-glucosamine + 2-deoxy-Manalpha6(Manalpha3)Man-beta-octyl -> UDP + ?; UDP-N-acetyl-D-glucosamine + 3-O-(4,4-azopentyl)-Manalpha6(Manalpha3)Man-beta-octyl -> UDP + ?; UDP-N-acetyl-D-glucosamine + 3-O-(4,5-epoxypentyl)-Manalpha6(Manalpha3)Man-beta-octyl -> UDP + ?; UDP-N-acetyl-D-glucosamine + 3-O-(5-iodoacetamidopentyl)-Manalpha6(Manalpha3)Man-beta-octyl -> UDP + ?; UDP-N-acetyl-D-glucosamine + 3-O-pentyl-Manalpha6(Manalpha3)Man-beta-octyl -> UDP + ?; UDP-N-acetyl-D-glucosamine + 4-O-methyl-Manalpha6(Manalpha3)Man-beta-octyl -> UDP + ?; UDP-N-acetyl-D-glucosamine + 6-O-methyl-Manalpha6(Manalpha3)Man-beta-octyl -> UDP + ?; UDP-N-acetyl-D-glucosamine + Man3Man-O-beta4-N-acetyl-D-glucosamine -> UDP + ?; UDP-N-acetyl-D-glucosamine + Manalpha6(4-deoxy-Manalpha3)Man-beta-octyl -> UDP + ?; UDP-N-acetyl-D-glucosamine + Manalpha6(4-O-(5-iodoacetamidopentyl)-Manalpha3)Man-beta-octyl -> UDP + ?; UDP-N-acetyl-D-glucosamine + Manalpha6(4-O-methyl-Manalpha3)Man-beta-octyl -> UDP + ?; UDP-N-acetyl-D-glucosamine + Manalpha6(Manalpha3)Man-O-beta hexyl -> UDP + ?; UDP-N-acetyl-D-glucosamine + Manalpha6(Manalpha3)Man-O-beta(8-methoxycarbonyl)octyl -> UDP + ?; UDP-N-acetyl-D-glucosamine + Manalpha6(Manalpha3)Man-O-beta-octyl -> UDP + ?; UDP-N-acetyl-D-glucosamine + Manalpha6(Manalpha3)Man-O-beta4-N-acetyl-D-glucosamine -> UDP + ?; UDP-N-acetyl-D-glucosamine + Manalpha6(Manalpha3)Man-O-beta4-N-acetyl-D-glucosamine-beta4(L-fucose-alpha6)-N-acetyl-D-glucosamine-Asn -> UDP + ?; UDP-N-acetyl-D-glucosamine + Manalpha6(Manalpha3)Man-O-beta4-N-acetyl-D-glucosamine-beta4-N-acetyl-D-glucosamine -> UDP + ?; UDP-N-acetyl-D-glucosamine + N-acetyl-D-glucosamine-beta2-Manalpha6(Manalpha3)Man-beta4-N-acetyl-D-glucosamine -> UDP + ?; UDP-N-acetyl-D-glucosamine + R-Manalpha6(Manalpha3)Man-beta-octyl -> UDP + ?; UDP-N-acetyl-D-glucosamine + [Manalpha(1-6)Manalpha(1-3)Manalpha(1-6)][Manalpha(1-3)]Manbeta(1-4)GlcNAcbeta(1-4)GlcNAc-Asn -> UDP + ?
Inhibitors (-): Manalpha6(6-O-(4,4-azopentyl)-Manalpha3)Man-beta-octyl; Manalpha6(6-O-(4,5-epoxypentyl)-Manalpha3)Man-beta-octyl; Manalpha6(6-O-(4-oxopentyl)-Manalpha3)Man-beta-octyl; Manalpha6(6-O-(5-pentanolyl)-Manalpha3)Man-beta-octyl; Manalpha6(6-O-methyl-Manalpha3)Man-beta-octyl; [Manalpha6(Manalpha3)][4-O-methyl-Man]-beta4-N-acetyl-D-glucosamine
Ki: 0.8 mM for Manalpha6(6-O-methyl-Manalpha3)Man-beta-octyl; 1.1 mM for Manalpha6(6-O-(4,4-azopentyl)-Manalpha3)Man-beta-octyl; 2.6 mM for Manalpha6(6-O-(4,5-epoxypentyl)-Manalpha3)Man-beta-octyl; 8.8 mM for Manalpha6(6-O-(4-oxopentyl)-Manalpha3)Man-beta-octyl; 10.2 mM for Manalpha6(6-O-(5-pentanolyl)-Manalpha3)Man-beta-octyl; 13 mM for [Manalpha6(Manalpha3)][4-O-methyl-Man]-beta4-N-acetyl-D-glucosamine
KM: 0.3 mM for 6-O-methyl-Manalpha6(Manalpha3)Man-beta-octyl; 0.4 mM for [Manalpha6(Manalpha3)Manalpha6][Manalpha3]Man-beta4-N-acetyl-D-glucosamine-beta4-N-acetyl-D-glucosamine-Asn; 0.4 mM for Manalpha6(Manalpha3)Man-O-beta4-N-acetyl-D-glucosamine-beta4(L-fucose-alpha6)-N-acetyl-D-glucosamine-Asn; 0.6 mM for 2-deoxy-Manalpha6(Manalpha3)Man-beta-octyl; 0.7 mM for Manalpha6(Manalpha3)Man-O-beta-octyl; 0.9 mM for 4-O-methyl-Manalpha6(Manalpha3)Man-beta-octyl; 1.2 mM for 3-O-(4,4-azopentyl)-Manalpha6(Manalpha3)Man-beta-octyl; 1.4 mM for 3-O-(5-iodoacetamidopentyl)-Manalpha6(Manalpha3)Man-beta-octyl; 1.5 mM for Manalpha6(Manalpha3)Man-O-beta(8-methoxycarbonyl)octyl; 1.7 mM for Manalpha6(Manalpha3)Man-O-beta hexyl; 1.8 mM for Manalpha6(Manalpha3)Man-O-beta4-N-acetyl-D-glucosamine-beta4-N-acetyl-D-glucosamine; 1.8 mM for 3-O-(4,5-epoxypentyl)-Manalpha6(Manalpha3)Man-beta-octyl; 1.9 mM for N-acetyl-D-glucosamine-beta2-Manalpha6(Manalpha3)Man-beta4-N-acetyl-D-glucosamine; 2.6 mM for Manalpha6(4-O-methyl-Manalpha3)Man-beta-octyl; 2.7 mM for Manalpha6(Manalpha3)Man-O-beta4-N-acetyl-D-glucosamine; 3.5 mM for 3-O-pentyl-Manalpha6(Manalpha3)Man-beta-octyl; 4.5 mM for Manalpha6(Manalpha3)Man-O-beta4-N-acetyl-D-glucosamine; 5 mM for Manalpha6(4-O-(5-iodoacetamidopentyl)-Manalpha3)Man-beta-octyl; 22 mM for Manalpha6(4-deoxy-Manalpha3)Man-beta-octyl

Matsunami, K.; Miyagawa, S.; Nakagawa, K.; Otsuka, H.; Hideaki, O.; Shirakura, R. Molecular cloning of pigGnT-I and I.2: an application to xenotransplantation (2006), Biochem. Biophys. Res. Commun., 343, 677-683.
Organisms: Sus scrofa
Natural substrates and products: UDP-N-acetyl-D-glucosamine + 3-(alpha-D-mannosyl)-beta-D-mannosyl-R -> UDP + 3-(2-[N-acetyl-beta-D-glucosaminyl]-alpha-D-mannosyl)-beta-D-mannosyl-R
Variants: C123R (mutant enzyme does not show any activity in an HPLC analysis); G320D (mutant enzyme does not show any activity in an HPLC analysis. In the case of pig cell transfectants with pigGnT-I(320), cell surface carbohydrate structures are significantly altered and its antigenicity to human serum is reduced)
Application: medicine (mutant enzyme does not show any activity in an HPLC analysis. In the case of pig cell transfectants with pigGnT-I(320), cell surface carbohydrate structures are significantly altered and its antigenicity to human serum is reduced. pigGnT-I(320) appears to be potentially useful in xenotransplantation by remodeling the carbohydrate structures on pig cells)

Kasajima, Y.; Yamaguchi, M.; Hirai, N.; Ohmachi, T.; Yoshida, T. In vivo expression of UDP-N-acetylglucosamine: alpha-3-D-Mannoside beta-1,2-N-acetylglucosaminyltransferase I (GnT-1) in Aspergillus oryzae and effects on the sugar chain of alpha-amylase (2006), Biosci. Biotechnol. Biochem., 70, 2662-2668.
Organisms: Rattus norvegicus
Cloning: the full length GnT-I gene is expressed in Aspergillus oryzae. GnT-1 is functionally expressed and N-acetylglusosamine is transferred to N-glycan of alpha-amylase in vivo

Kozmon, S.; Tvaroska, I. Catalytic mechanism of glycosyltransferases: hybrid quantum mechanical/molecular mechanical study of the inverting N-acetylglucosaminyltransferase I (2006), J. Am. Chem. Soc., 128, 16921-16927.
Organisms: Oryctolagus cuniculus
Reaction and mechanism: UDP-N-acetyl-alpha-D-glucosamine + Man5GlcNAc2-[protein] = UDP + Man5GlcNAc3-[protein] (modeling study provides detailed insight into the mechanism of the GlcNAc transfer)
Natural substrates and products: UDP-N-acetyl-D-glucosamine + 3-(alpha-D-mannosyl)-beta-D-mannosyl-R -> UDP + 3-(2-[N-acetyl-beta-D-glucosaminyl]-alpha-D-mannosyl)-beta-D-mannosyl-R (GlcNAc transfer catalyzed by GnT-I is the first step in the conversion of high mannose oligosaccharides to complex and hybrid N-glycan structures)

Kainz, E.; Gallmetzer, A.; Hatzl, C.; Nett, J.H.; Li, H.; Schinko, T.; Pachlinger, R.; Berger, H.; Reyes-Dominguez, Y.; Bernreiter, A.; Gerngross, T.; Wildt, S.; Strauss, J. N-glycan modification in Aspergillus species (2008), Appl. Environ. Microbiol., 74, 1076-1086.
Organisms: Homo sapiens
Localisation: Golgi apparatus (luminal face)
Cloning: in one construct, the catalytic domain of human GNT I (abbreviated as NA) is fused to the MNN9 leader (abbreviated as 15) from Saccharomyces cerevisiae to yield construct NA15. In a second construct, a fungal codon-optimized form is combined with the same MNN9 leader to yield construct coNA15. Expression in Aspergillus nidulans and Aspergillus niger

Saribas, A.S.; Johnson, K.; Liu, L.; Bezila, D.; Hakes, D. Refolding of human beta-1-2 GlcNAc transferase (GnT1) and the role of its unpaired Cys121 (2007), Biochem. Biophys. Res. Commun., 362, 381-386.
Organisms: Homo sapiens
Substrates and products: UDP-N-acetyl-D-glucosamine + Man5-RNAse B -> UDP + RNAse B-GlcNAc2-Man5-GlcNAc (wild type hGnT1 and mutants C121A, C121S and R120A/C121H transfer GlcNAc from UDP-GlcNAc to the glycoprotein acceptor Man5-RNAse B, whereas mutants C121T and C121D are inactive. After 1 h, the wild-type MBP-hGnT1(D103) and C121A mutant convert more than 50% of RNAse BM5 to RNAse BM5Gn, while the C121S mutant shows less than 25% conversion. The wild-type MBP-hGnT1(D103) and both C121A and C121S mutants convert RNAse BM5 nearly completely to RNAse BM5Gn following overnight incubation. The R120A/C121H mutant is less active than the wild-type and the single mutants. It converts more than half of the RNAse BM5 into RNAse BM5Gn after 17 h)
Variants: C121A (active mutant enzyme. After 1 h, the wild-type MBP-hGnT1(D103) and C121A mutant convert more than 50% of Man5-RNAse B to RNAse B-GlcNAc2-Man5-GlcNAc); C121D (mutant enzyme shows no transfer of GlcNAc from UDP-GlcNAc to the glycoprotein acceptor Man5-RNAse B); C121S (active mutant enzyme. After 1 h, the C121S mutant shows less than 25% conversion of Man5-RNAse B to RNAse B-GlcNAc2-Man5-GlcNAc); C121T (mutant enzyme shows no transfer of GlcNAc from UDP-GlcNAc to the glycoprotein acceptor Man5-RNAse B); R120A/C121H (active mutant enzyme. The R120A/C121H mutant is less active than the wild type and the single mutants. It converts more than half of the Man5-RNAse B to RNAse B-GlcNAc2-Man5-GlcNAc)
Cloning: human beta-1-2-N-acetylglucosaminyltransferase (hGnT1) lacking the first 103 amino acids is expressed as a maltose binding protein (MBP) fusion protein in inclusion bodies in Escherichia coli and refolded using an oxido-shuffling method. Cloning and expression of MBP-hGnT1(D103) and mutant MBP-hGnT1 (D103) enzymes

Kang, J.S.; Frank, J.; Kang, C.H.; Kajiura, H.; Vikram, M.; Ueda, A.; Kim, S.; Bahk, J.D.; Triplett, B.; Fujiyama, K.; Lee, S.Y.; von Schaewen, A.; Koiwa, H. Salt tolerance of Arabidopsis thaliana requires maturation of N-glycosylated proteins in the Golgi apparatus (2008), Proc. Natl. Acad. Sci. USA, 105, 5933-5938.
Organisms: Arabidopsis thaliana
Localisation: Golgi apparatus (Golgi-localized N-acetylglucosaminyltransferase I is a determinant of osmotic stress tolerance in Arabidopsis thaliana)

Sourrouille, C.; Marquet-Blouin, E.; DAoust, M.A.; Kiefer-Meyer, M.C.; Seveno, M.; Pagny-Salehabadi, S.; Bardor, M.; Durambur, G.; Lerouge, P.; Vezina, L.; Gomord, V. Down-regulated expression of plant-specific glycoepitopes in alfalfa (2008), Plant Biotechnol. J., 6, 702-721.
Organisms: Nicotiana tabacum
Natural substrates and products: UDP-N-acetylglucosamine + 3-(alpha-D-mannosyl)-beta-D-mannosyl-R -> UDP + 3-(2-(N-acetyl-beta-D-glucosaminyl)-alpha-D-mannosyl)-beta-D-mannosyl-R
Localisation: Golgi apparatus
Variants: the fusion of the human beta 1,4-galactosyltransferase with the targeting domain of Nicotiana N-acetylglucosaminyltransferase I does not increase the level of beta 1,4-galactosylation in alfalfa
Cloning: Agrobacterium-mediated transformation of alfalfa
Application: biotechnology (the fusion of the human beta 1,4-galacosyltransferase with the targeting domain of Nicotiana N-acetylglucosaminyltransferase I does not increase the level of beta 1,4-galactosylation in alfalfa, the expression in alfalfa strongly reduces the biosynthesis of Lewis a glycoepitope responsible for plant N-glycan immunogenicity in mammals)

Chen, H.L.; Li, C.F.; Grigorian, A.; Tian, W.; Demetriou, M. T cell receptor signaling co-regulates multiple Golgi genes to enhance N-glycan branching (2009), J. Biol. Chem., 284, 32454-32461.
Organisms: Homo sapiens
Function: metabolism (part of N-glycan pathway)
Expression: down-regulated (limited enzyme expression after anti-CD3 stimulation)
Source tissue: JURKAT cell; PBMC cell line

Chen, R.; Pawlicki, M.; Hamilton, B.; Tolbert, T. Enzyme-catalyzed synthesis of a hybrid N-linked oligosaccharide using N-acetylglucosaminyltransferase I (2008), Adv. Synth. Catal., 350, 1689-1695.
Organisms: Homo sapiens
Substrates and products: UDP-N-acetylglucosamine + alpha-D-mannosyl-1,6-(alpha-D-mannosyl-1,3)-alpha-D-mannosyl-1,6-(alpha-D-mannosyl-1,3)-beta-D-mannosyl-1,4-N-acetyl-D-glucosaminyl-1,4-N-acetyl-D-glucosaminyl-Asn-peptide -> UDP + alpha-D-mannosyl-1,6-(alpha-D-mannosyl-1,3)-alpha-D-mannosyl-1,6-(N-acetyl-D-glucosaminyl-1,2-alpha-D-mannosyl-1,3)-beta-D-mannosyl-1,4-N-acetyl-D-glucosaminyl-R (regioselective and stereoselective addition of beta-1,2-N-acetylglucosamine to a high mannose oligosaccharide from yeast, room temperature, 2.7fold excess of UDP-N-acetylglucosamine over the oligosaccharide substrate, 20 mM HEPES, pH 7.5, 150 mM NaCl, 20 mM MnCl2)
Specific activity: 0.48 µmol/min/mg (room temperature, 2.7fold excess of UDP-N-acetylglucosamine over the oligosaccharide substrate, 20 mM HEPES, pH 7.5, 150 mM NaCl, 20 mM MnCl2)
Cloning: expression of the histidine-tagged catalytic domain in Escherichia coli which is supplemented with mammalian tRNA codons and with mutations to improve intracellular disulfide bond formation
Purification: one Ni2+-NTA chromatography step is sufficient for oligosaccharide synthesis
Application: molecular biology (production of rare hybrid oligosaccharides for biochemical and structural studies, 100% conversion of oligosaccharide substrate at room temperature, yield of 42% after purification from reaction mixture)

Schoberer, J.; Vavra, U.; Stadlmann, J.; Hawes, C.; Mach, L.; Steinkellner, H.; Strasser, R. Arginine/lysine residues in the cytoplasmic tail promote ER export of plant glycosylation enzymes (2009), Traffic, 10, 101-115.
Organisms: Arabidopsis thaliana
Function: physiological function (plant N-glycan processing)
Localisation: endoplasmic reticulum membrane; Golgi membrane
Variants: AAA, ER steady-state location with little Golgi labelling; AAR, similar Golgi-targeting as wild-type; RAA, localisation in ER and Golgi membrane, more pronounced labeling in the ER; site-directed mutagenesis of single arginine residues within cytoplasmic tail are sufficient to promote rapid Golgi targeting of Golgi-resident N-acetylglucosaminyltransferase I, an intact ER export motif is essential for proper in vivo function, transport is COPII-dependent, exchange of the cytoplasmic tail with the corresponding part of other plant glycosylation enzymes does not alter the Golgi targeting, complementation experiments with cg/1 Arabidopsis thaliana lacking an active N-acetylglucosaminyltransferase I
Cloning: PCR-amplification of CTS region (N-terminal cytoplasmic tail, transmembrane domain, stem region), fusion to GFP (green fluorescent protein), expression of vector in Nicotiana benthamiana mediated by Agrobacterium tumefaciens strain UIA143
Purification: antibody purification from homogenized transfected Nicotiniana benthamiana leaves, resuspended in extraction buffer (PBS, pH 7.2, 1% Triton-X-100, protease inhibitor cocktail), centrifugation, supernatant incubated with rProtein A-Sepharose, elution by boiling Laemmli sample buffer, protein gel blot analysis with specific antibodies

Henquet, M.; Heinhuis, B.; Borst, J.; Eigenhuijsen, J.; Schreuder, M.; Bosch, D.; van der Krol, A. Differential effects of human and plant N-acetylglucosaminyltransferase I (GnTI) in plants (2009), Transgenic Res., 19, 535-547.
Organisms: Arabidopsis thaliana, Homo sapiens
Function: physiological function (N-glycan formation on glycoproteins) [Homo sapiens, Arabidopsis thaliana]
Expression: human fusion enzyme expression is about 5fold higher in Arabidopsis cgl1-1 mutant than Arabidopsis and chimeric enzyme expression but lower catalytic activity in the plant and partly distinct sub-cellular localization [Arabidopsis thaliana]; human fusion enzyme expression is about 5fold higher in Arabidopsis than Arabidopsis enzyme and chimeric enzyme expression but catalytic activity in the plant is lower and shows partly distinct sub-cellular localization [Homo sapiens]
Localisation: Golgi membrane [Arabidopsis thaliana]; mesophyll protoplasts are created to analyze differences in localization [Arabidopsis thaliana]
Source tissue: leaf [Arabidopsis thaliana]
Variants: Elisa experiments show that cgl1-1 mutant of Arabidopsis lacking N-acetylglucosaminyltransferase I activity, is fully complemented by YFP-labeled Arabidopsis enzyme (similar level of proteins with complex glycans), but only partially complemented by human enzyme (lower levels of proteins with complex glycans), chimeric enzyme with similar levels compared to wild-type, sub-cellular localization of the human enzyme is partly distinct, the human enzyme is easily cleaved of its transmembrane anchor [Homo sapiens, Arabidopsis thaliana]
Molecular weight: 78000 Da (mass of the fusion protein, free YFP-marker is about 27000 Da, SDS-PAGE) [Homo sapiens, Arabidopsis thaliana]
Cloning: expression of YFP or CFP fusion enzyme of Arabidopsis and human N-acetylglucosaminyltransferase I, and the chimeric enzyme of Arabidopsis CTS region and human catalytic domain in mutant cgl1-1 Arabidopsis (lacking N-acetylglucosaminyltransferase I), transformed by Agrobacterium tumefaciens [Homo sapiens, Arabidopsis thaliana]

Zhong, X.; Cooley, C.; Seth, N.; Juo, Z.S.; Presman, E.; Resendes, N.; Kumar, R.; Allen, M.; Mosyak, L.; Stahl, M.; Somers, W.; Kriz, R. Engineering novel Lec1 glycosylation mutants in CHO-DUKX cells: molecular insights and effector modulation of N-acetylglucosaminyltransferase I (2012), Biotechnol. Bioeng., 109, 1723-1734.
Organisms: Oryctolagus cuniculus
Metals and ions: Mn2+ (required for activity)
Function: malfunction (modulating N-acetylglucosaminyltransferase I activity in cells can influence antibody effector functions)
Localisation: Golgi apparatus
Variants: D291N (inactive); more. (deleting seven C-terminal amino acids of the enzyme reduces enzymatic activity by 40%); P138L (inactive); R415K (inactive)
Cloning: expressed in CHO-DUKX-Lec1 cells

Schachter, H.; Boulianne, G. Life is sweet! A novel role for N-glycans in Drosophila lifespan (2011), Fly, 5, 18-24.
Organisms: Drosophila melanogaster
Substrates and products: UDP-N-acetyl-D-glucosamine + alpha-D-mannosyl-1,6-(alpha-D-mannosyl-1,3)-alpha-D-mannosyl-1,6-(alpha-D-mannosyl-1,3)-beta-D-mannosyl-1,4-N-acetyl-D-glucosaminyl-1,4-N-acetyl-D-glucosaminyl-Asn-peptide -> UDP + alpha-D-mannosyl-1,6-(alpha-D-mannosyl-1,3)-alpha-D-mannosyl-1,6-(N-acetyl-D-glucosaminyl-1,2-alpha-D-mannosyl-1,3)-beta-D-mannosyl-1,4-N-acetyl-D-glucosaminyl-Asn-peptide
Function: metabolism (the enzyme controls the synthesis of paucimannose N-glycans); physiological function (enzyme-dependent N-glycans are essential for cell-cell and cell-matrix interactions)

Baiet, B.; Burel, C.; Saint-Jean, B.; Louvet, R.; Menu-Bouaouiche, L.; Kiefer-Meyer, M.C.; Mathieu-Rivet, E.; Lefebvre, T.; Castel, H.; Carlier, A.; Cadoret, J.P.; Lerouge, P.; Bardor, M. N-glycans of Phaeodactylum tricornutum diatom and functional characterization of its N-acetylglucosaminyltransferase I enzyme (2011), J. Biol. Chem., 286, 6152-6164.
Organisms: Phaeodactylum tricornutum
Substrates and products: UDP-N-acetyl-D-glucosamine + alpha-D-mannosyl-1,6-(alpha-D-mannosyl-1,3)-alpha-D-mannosyl-1,6-(alpha-D-mannosyl-1,3)-beta-D-mannosyl-1,4-N-acetyl-D-glucosaminyl-1,4-N-acetyl-D-glucosaminyl-Asn-peptide -> UDP + alpha-D-mannosyl-1,6-(alpha-D-mannosyl-1,3)-alpha-D-mannosyl-1,6-(N-acetyl-D-glucosaminyl-1,2-alpha-D-mannosyl-1,3)-beta-D-mannosyl-1,4-N-acetyl-D-glucosaminyl-Asn-peptide
Localisation: Golgi apparatus; membrane
Subunits: x * 56000, recombinant enzyme, SDS-PAGE
Molecular weight: 56000 Da (x * 56000, recombinant enzyme, SDS-PAGE)
Cloning: expressed in Chinese hamster ovary Lec1 mutant cells defective in endogeneous N-acetylglucosaminyltransferase I

Dohi, K.; Isoyama-Tanaka, J.; Tokuda, T.; Fujiyama, K. Recombinant expression and characterization of N-acetylglucosaminyltransferase I derived from Nicotiana tabacum (2010), J. Biosci. Bioeng., 109, 388-391.
Organisms: Nicotiana tabacum
Substrates and products: UDP-N-acetyl-D-glucosamine + GlcNAcbeta(1-2)Manalpha(1-6)[Manalpha(1-3)]Manbeta(1-4)GlcNAcbeta(1-4)GlcNAc-pyridylaminoside -> UDP + GlcNAcbeta(1-2)Manalpha(1-6)[GlcNAcbeta(1-2)Manalpha(1-3)]Manbeta(1-4)GlcNAcbeta(1-4)GlcNAc-pyridylaminoside (3.9% activity compared to Manalpha(1-6)[Manalpha(1-3)]Manalpha(1-6)[Manalpha(1-3)]Manbeta(1-4)GlcNAcbeta(1-4)GlcNAc-pyridylaminoside); UDP-N-acetyl-D-glucosamine + Manalpha(1-2)Manalpha(1-3)[Manalpha(1-6)]Manalpha(1-6)[Manalpha(1-3)]Manbeta(1-4)GlcNAcbeta(1-4)GlcNAc-pyridylaminoside -> UDP + Manalpha(1-2)Manalpha(1-3)[Manalpha(1-6)]Manalpha(1-6)[GlcNAcbeta(1-2)Manalpha(1-3)]Manbeta(1-4)GlcNAcbeta(1-4)GlcNAc-pyridylaminoside (0.5% activity compared to Manalpha(1-6)[Manalpha(1-3)]Manalpha(1-6)[Manalpha(1-3)]Manbeta(1-4)GlcNAcbeta(1-4)GlcNAc-pyridylaminoside); UDP-N-acetyl-D-glucosamine + Manalpha(1-3)Manbeta(1-4)GlcNAcbeta(1-4)GlcNAc-pyridylaminoside -> UDP + GlcNAcbeta(1-2)Manalpha(1-3)Manbeta(1-4)GlcNAcbeta(1-4)GlcNAc-pyridylaminoside (0.7% activity compared to Manalpha(1-6)[Manalpha(1-3)]Manalpha(1-6)[Manalpha(1-3)]Manbeta(1-4)GlcNAcbeta(1-4)GlcNAc-pyridylaminoside); UDP-N-acetyl-D-glucosamine + Manalpha(1-6)[Manalpha(1-3)]Manalpha(1-6)[Manalpha(1-3)]Manbeta(1-4)GlcNAcbeta(1-4)GlcNAc-pyridylaminoside -> UDP + Manalpha(1-6)[Manalpha(1-3)]Manalpha(1-6)[GlcNAcbeta(1-2)Manalpha(1-3)]Manbeta(1-4)GlcNAcbeta(1-4)GlcNAc-pyridylaminoside (100% activity); UDP-N-acetyl-D-glucosamine + Manalpha(1-6)[Manalpha(1-3)]Manbeta(1-4)GlcNAcbeta(1-4)GlcNAc-pyridylaminoside -> UDP + Manalpha(1-6)[GlcNAcbeta(1-2)Manalpha(1-3)]Manbeta(1-4)GlcNAcbeta(1-4)GlcNAc-pyridylaminoside (6.9% activity compared to Manalpha(1-6)[Manalpha(1-3)]Manalpha(1-6)[Manalpha(1-3)]Manbeta(1-4)GlcNAcbeta(1-4)GlcNAc-pyridylaminoside); UDP-N-acetyl-D-glucosamine + Manalpha(1-6)[Manalpha(1-3)]Manbeta(1-4)GlcNAcbeta(1-4)[Fucalpha(1-3)]GlcNAc-pyridylaminoside -> UDP + Manalpha(1-6)[GlcNAcbeta(1-2)Manalpha(1-3)]Manbeta(1-4)GlcNAcbeta(1-4)[Fucalpha(1-3)]GlcNAc-pyridylaminoside (6.2% activity compared to Manalpha(1-6)[Manalpha(1-3)]Manalpha(1-6)[Manalpha(1-3)]Manbeta(1-4)GlcNAcbeta(1-4)GlcNAc-pyridylaminoside)
Metals and ions: Mn2+ (maximal activity in the presence of 2 mM Mn2+); not stimulated by Mg2+, Co2+, Ca2+, Zn2+ and C2+
KM: 0.5 mM for Manalpha(1-6)[Manalpha(1-3)]Manalpha(1-6)[Manalpha(1-3)]Manbeta(1-4)GlcNAcbeta(1-4)GlcNAc-pyridylaminoside (recombinant enzyme, pH not specified in the publication, at 25°C)
Localisation: Golgi apparatus
pH optimum: 6.3
pH range: 5-8.5 (activity decreases to less than 15% of the maximum at pH values lower than 5.0 and higher than 8.5)
Temperature optimum: 25 °C
Temperature range: 45 °C (the activity decreases with increasing reaction temperature and is completely abolished at temperatures higher than 45°C. On the other hand, substantial GnTI activity is detected at low temperatures, even at 0°C (approximately 50% of the maximum))
pH stability: 5-10 (the enzymatic activity is maintained after a 90-min incubation at pH values 6.0-9.5, but it is mostly abolished at pH values 5.0 and 10.0)
Thermal stability: 25-45 °C (the activity is stable after a 2 h incubation at a temperature lower than 25°C, but it significantly decreases after incubation at 35°C and is completely abolished at temperatures higher than 45°C)
Cloning: the enzyme fused to maltose-binding protein is expressed in Escherichia coli Rosetta-gami B(DE3) cells
Purification: amylose resin column chromatography, gel filtration

Schachter, H. Mgat1-dependent N-glycans are essential for the normal development of both vertebrate and invertebrate metazoans (2010), Semin. Cell Dev. Biol., 21, 609-615.
Organisms: Caenorhabditis elegans, Drosophila melanogaster, Mus musculus
Substrates and products: UDP-N-acetyl-D-glucosamine + Manalpha(1-3)Manalpha(1-6)[Manalpha(1-3)]Manbeta(1-4)GlcNAcbeta(1-4)GlcNAc-R -> UDP + Manalpha(1-3)Manalpha(1-6)[GlcNAcbeta(1-2)Manalpha(1-3)]Manbeta(1-4)GlcNAcbeta(1-4)GlcNAc-R [Drosophila melanogaster, Mus musculus, Caenorhabditis elegans]; UDP-N-acetyl-D-glucosamine + Manalpha(1-6)[Manalpha(1-3)]Manalpha(1-6)[Manalpha(1-3)]Manbeta(1-4)GlcNAcbeta(1-4)GlcNAc-R -> UDP + Manalpha(1-6)[Manalpha(1-3)]Manalpha(1-6)[GlcNAcbeta(1-2)Manalpha(1-3)]Manbeta(1-4)GlcNAcbeta(1-4)GlcNAc-R [Drosophila melanogaster, Mus musculus, Caenorhabditis elegans]; UDP-N-acetyl-D-glucosamine + Manalpha(1-6)[Manalpha(1-3)]Manbeta(1-4)GlcNAcbeta(1-4)GlcNAc-R -> UDP + Manalpha(1-6)[GlcNAcbeta(1-2)Manalpha(1-3)]Manbeta(1-4)GlcNAcbeta(1-4)GlcNAc-R [Drosophila melanogaster, Mus musculus, Caenorhabditis elegans]
Function: malfunction (Mgat1-null flies are viable but exhibit pronounced defects in locomotion. Neuron-specific RNAi knockdown of Mgat1 in wild-type flies results in locomotory defects, reduced life span, and about 50% reduction in enzyme activity) [Drosophila melanogaster]; malfunction (Mgat1-null mouse embryos die at 9.5-10.5 days after fertilization) [Mus musculus]; malfunction (worms with either deletion or RNA-mediated down-regulation of the gly-14 gene are completely resistant to killing by bacteria on PGS medium) [Caenorhabditis elegans]; physiological function (Mgat1-dependent N-glycans are required for normal development) [Drosophila melanogaster, Mus musculus, Caenorhabditis elegans]

Abdel Rahman, A.; Ryczko, M.; Nakano, M.; Pawling, J.; Rodrigues, T.; Johswich, A.; Taniguchi, N.; Dennis, J. Golgi N-glycan branching N-acetylglucosaminyltransferases I, V and VI promote nutrient uptake and metabolism (2015), Glycobiology, 25, 225-240.
Organisms: Homo sapiens
Natural substrates and products: UDP-N-acetyl-D-glucosamine + 3-(alpha-D-mannosyl)-beta-D-mannosyl-R -> UDP + 3-(2-[N-acetyl-beta-D-glucosaminyl]-alpha-D-mannosyl)-beta-D-mannosyl-R
Function: metabolism (the enzyme is involved in the N-glycan-branching pathway, overview. Regulation of cellular metabolite levels by Mgat1, overview)
Localisation: Golgi apparatus
Variants: GlcNAc and tet-induced Mgat1 increases the levels of many metabolites in HeLa cells, and HEK293 cells, tet-induced Mgat1 changes in the N-glycan distributions, , N-glycans profiles of transgenic HeLa and HEK-293 cells, overview
Subunits: x * 53000, SDS-PAGE
Molecular weight: 53000 Da (x * 53000, SDS-PAGE)
pH optimum: 6.5 (assay at)
Temperature optimum: 37 °C (assay at)
Cloning: recombinant tet-inducible expression of Flag-tagged GlcNAcT-I in HeLa and HEK293 cells

Damerow, M.; Rodrigues, J.A.; Wu, D.; Guether, M.L.; Mehlert, A.; Ferguson, M.A. Identification and functional characterization of a highly divergent N-acetylglucosaminyltransferase I (TbGnTI) in Trypanosoma brucei (2014), J. Biol. Chem., 289, 9328-9339.
Organisms: Trypanosoma brucei brucei, Trypanosoma brucei brucei 427
Natural substrates and products: UDP-N-acetyl-D-glucosamine + 3-(alpha-D-mannosyl)-beta-D-mannosyl-R -> UDP + 3-(2-[N-acetyl-beta-D-glucosaminyl]-alpha-D-mannosyl)-beta-D-mannosyl-R [Trypanosoma brucei brucei, Trypanosoma brucei brucei 427]
Substrates and products: UDP-N-acetyl-D-glucosamine + 3-(alpha-D-mannosyl)-beta-D-mannosyl-R -> UDP + 3-(2-[N-acetyl-beta-D-glucosaminyl]-alpha-D-mannosyl)-beta-D-mannosyl-R (enzyme TbGnTI transfers UDP-GlcNAc to biantennary Man3GlcNAc2, but not to triantennary Man5GlcNAc2, which is the preferred substrate for metazoan enzymes) [Trypanosoma brucei brucei, Trypanosoma brucei brucei 427]
Function: evolution (sequence alignment reveals that the Trypanosoma brucei enzyme is far removed from the metazoan GnTI family and suggests that the parasite has adapted the beta3-glycosyltransferase family to catalyze beta1-2 linkages. It belongs to a family of putative UDP-sugar-dependent glycosyltransferases with similarity to the mammalian beta1-3-glycosyltransferase family. Enzyme TbGnTI transfers UDP-GlcNAc to biantennary Man3GlcNAc2, but not to triantennary Man5GlcNAc2, which is the preferred substrate for metazoan enzymes) [Trypanosoma brucei brucei]; malfunction (the bloodstream-form TbGT11 null mutant exhibits significantly modified protein N-glycans but normal growth in vitro and infectivity to rodents) [Trypanosoma brucei brucei]; metabolism (the first step in hybrid and complex N-glycan biosynthesis is initiated by N-acetylglucosaminyltransferase I (GnTI) through the addition of an N-acetylglucosamine (GlcNAc) residue to the alpha1-3-linked core mannose of Man5GlcNAc2) [Trypanosoma brucei brucei]; physiological function (in contrast to multicellular organisms, where the enzyme activity is essential for biosynthesis of both complex and hybrid N-glycans, Trypanosoma brucei TbGT11 null mutants produce atypical pseudohybrid glycans, indicating that the enzyme activity is not dependent on prior TbGnTI action. The enzyme GnTI reaction is essential for biosynthesis of both complex and hybridN-glycans. TbGnTII activity is not dependent on prior TbGnTI action) [Trypanosoma brucei brucei]
Localisation: Golgi apparatus [Trypanosoma brucei brucei]
Cloning: gene gene TbGT11, DNA and amino acid sequence determination and analysis, gene TbGT11 encodes a Golgi apparatus resident UDP-GlcNAc:alpha3-D-mannoside beta1-2-N-acetylglucosaminyltransferaseI activity (TbGnTI).overexpression of full-length TbGT11 with a C-terminal HA3 epitope tag from a plasmid based on the trypanosome expression vector pLEW82 [Trypanosoma brucei brucei]

Enzyme: EC 2.4.1.101: alpha-1,3-mannosyl-glycoprotein 2-beta-N-acetylglucosaminyltransferase.
Strasser 2004, Names used: GnTI; UDP-GlcNAc:alpha3-D-mannoside beta1,2-N-acetylglucosaminyltransferase
Nozaki 2004, Names used: alpha3-D-mannoside-beta-1,2-N-acetylglucosaminyltransferase I; GnT I; N-acetylglucosaminyltransferase I
Nozaki 2005, Names used: GnT I; N-acetylglucosaminyltransferase I
Schachter 2003, Names used: N-acetylglucosaminyltransferases I
Matsunami 2006, Names used: pigGnT-I
Kasajima 2006, Names used: GnT-I; UDP-N-acetylglucosamine:alpha-3-D-mannoside beta-1,2-N-acetylglucosaminyltransferase I
Kozmon 2006, Protein: MGAT1 (P27115)
Kainz 2008, Names used: GlcNAc transferase I
Saribas 2007, Names used: beta-1-2 GlcNAc transferase; GnT1
Sourrouille 2008, Protein: expressed in alfalfa together with human beta 1,4-galacosyltransferase
Sourrouille 2008, Names used: N-acetylglucosaminyltransferase I
Chen 2009, Names used: MGAT1; N-acetylglucosaminyltransferase I
Chen 2008, Names used: GnT-I; N-acetylglucosaminyltransferase I
Schoberer 2009, Protein: wild-type and cg/1 plants lacking an own active N-acetylglucosaminyltransferase Is
Schoberer 2009, Names used: GnTI; N-acetylglucosaminyltransferase I
Henquet 2009, Names used: AtGnTI (Arabidopsis enzyme) [Arabidopsis thaliana]; ChGnTI (chimeric Arabidopsis-human enzyme) [Homo sapiens, Arabidopsis thaliana]; GnTI [Homo sapiens, Arabidopsis thaliana]; HuGnTI (human enzyme) [Homo sapiens]; N-acetylglucosaminyltransferase I [Homo sapiens, Arabidopsis thaliana]
Zhong 2012, Names used: GnTI; N-acetylglucosaminyltransferase I
Schachter 2011, Names used: GnTI; MGAT1; UDP-GlcNac:alpha3-D-mannoside beta1,2-Nacetylglucosaminyltransferase I
Baiet 2011, Protein: diatom
Baiet 2011, Names used: GnT I; N-acetylglucosaminyltransferase I
Dohi 2010, Protein: Q9ST97
Dohi 2010, Names used: GnT I; N-acetylglucosaminyltransferase I
Schachter 2010, Names used: gly-12 [Caenorhabditis elegans]; GLY-13 [Caenorhabditis elegans]; gly-14 [Caenorhabditis elegans]; GnTI [Drosophila melanogaster, Mus musculus, Caenorhabditis elegans]; MGAT1 [Drosophila melanogaster, Mus musculus, Caenorhabditis elegans]; UDP-GlcNAc:alpha3-D-mannoside beta1,2-N-acetylglucosaminyltransferase I [Drosophila melanogaster, Mus musculus, Caenorhabditis elegans]
Abdel Rahman 2015, Protein: MGAT1 (P26572)
Abdel Rahman 2015, Names used: GlcNAcT-I; Golgi N-glycan branching N-acetylglucosaminyltransferase I; MGAT1
Damerow 2014, Protein: expressing VSG variant 221 and transformed to stably express T7 polymerase and the tetracycline repressor protein under G418 antibiotic selection, gene TbGT11 or Tb427.3.5660 [Trypanosoma brucei brucei, Trypanosoma brucei brucei 427]
Damerow 2014, Names used: GnTI [Trypanosoma brucei brucei]; TbGnTI [Trypanosoma brucei brucei]; UDP-GlcNAc:alpha3-D-mannoside beta1-2-N-acetylglucosaminyltransferase I [Trypanosoma brucei brucei]